Reaction: water (CHEBI:15377) + dipeptide (CHEBI:46761) => 2 L-alpha-amino acid (CHEBI:15705)

Catalytic residues:
- Glu74 (Glu474 in PDB 1g2i chain C, CATH 3.40.50.880): electrostatic stabiliser, modifies pKa
- Cys100 (Cys100 in PDB 1g2i chain A, CATH 3.40.50.880): covalently attached, nucleofuge, nucleophile, proton acceptor, proton donor
- His101 (His101 in PDB 1g2i chain A, CATH 3.40.50.880): electrostatic stabiliser, proton acceptor, proton donor
- Tyr120 (Tyr120 in PDB 1g2i chain A, CATH 3.40.50.880): electrostatic stabiliser
- Arg71 (Arg71 in PDB 1g2i chain A, CATH 3.40.50.880): electrostatic stabiliser
- Gly70 (Gly70 in PDB 1g2i chain A, CATH 3.40.50.880), main-N: electrostatic stabiliser

Mechanism proposal 1 (rating 3 of 3): The nucleophillic cysteine then attacks the carbonyl group adjacent to the amine group in the same manner as other cysteine proteases, with Cys100 acting as a nucleophile and water then cleaving the enzyme-substrate adduct.
Step 1. His101 activates the catalytic cysteine to act as a nucleophile, which in turn attacks the substrate to form the enzyme-substrate adduct.
Step 2. The oxyanion collapses and eliminates the first of the products.
Step 3. His101 abstracts a proton from the substrate water molecule, which attacks the carbonyl group of the enzyme-intermediate adduct.
Step 4. The oxyanion collapses, eliminating the cysteine residue and forming the final product of the reaction.
Chemical components: bimolecular nucleophilic addition, enzyme-substrate complex formation, overall product formed, native state of enzyme regenerated, enzyme-substrate complex cleavage, unimolecular elimination by the conjugate base, overall reactant used, proton transfer
References: (PMID:11114201); (PMID:27530919); (PMID:25192005)

The enzyme is intracellular protease (EC 3.4.22.-), M-CSA entry 964. Reference protein: PH1704 (O59413) of Pyrococcus horikoshii (strain ATCC 700860 / DSM 12428 / JCM 9974 / NBRC 100139 / OT-3).
The intracellular protease from Pyrococcus horikoshii (PH1704) and PfpI from Pyrococcus furiosus are members of a class of intracellular proteases that have no sequence homology to any other known protease family. They have significant similarity with deglycases that catalyse the deglycation of the Maillard adducts formed between amino groups of proteins and reactive carbonyl groups of glyoxals. The protein is a member of the DJ-1 family, mutations of which appear to have a significant role in the cause of recessively transmitted early-onset Parkinson disease (PD), and oxidative damage to DJ-1 has been associated with the pathogenesis of late-onset sporadic PD. However, the precise role of DJ-1 proteins have yet to be fully elucidated.
